Slco1a4 (MGI:MGI:1351896)
GO-CAM causal activity model. Organism: Mus musculus.

Annotated activities:
- Slco1a4 acts causally upstream of or within monoatomic anion transport [PMID 12101011]
- Slco1a4 has transmembrane transporter activity [PMID 12101011]
Other statements:
- Slco1a4 (located in membrane) [PMID 11279518]